Drug group: Ampicillin
KEGG drug group DG00517

Class
* Antibacterial
* DG01710  beta-Lactam antibiotic
* DG01713  Penicillin skeleton group
* DG01480  Penicillin
* DG01780  Extended spectrum penicillin

Members
* D00204  Ampicillin (USP/INN); Anhydrous ampicillin (JP18)
* D01251  Ampicillin hydrate (JP18)  <JP/US>
* D02119  Ampicillin sodium (JP18/USP)  <JP/US>
* D07570  Ampicillin benzathine

Comment
* ATC code: J01CA01 S01AA19
